Reaction: UDP + aldehydo-L-arabinose = UDP-L-arabinose + H2O
Not balanced or not checked.
Compounds:
- UDP (MNXM1102128; chebi:58223), C9H11N2O12P2, charge -3, SMILES O=C1C=CN([C@@H]2O[C@H](COP(=O)([O-])OP(=O)([O-])[O-])[C@@H](O)[C@H]2O)C(=O)N1
- aldehydo-L-arabinose (MNXM734859; chebi:6182), C5H10O5, charge 0, SMILES O=C[C@H](O)[C@@H](O)[C@@H](O)CO
- UDP-L-arabinose (MNXM738669; biggM:udparab)
- H2O (WATER; mnx:WATER), H2O, charge 0, SMILES [H]O[H]

The same reaction in each source database:
- BiGG: L-Arabinose + H+ + UDP C9H11N2O12P2 = H2O H2O + UDP-L-arabinose

Names: UDP-L-arabinose degradation

Source identifiers: BiGG UAD
MetaNetX MNXR143418
